Relations of Homo sapiens MIR4796 in Comparative Toxicogenomics Database, through Pathway Commons

MIR4796 is affected by sodium arsenite [PMID 28972549].